Pathway figure: (a and b) CtrA regulation pathway in Caulobacter crescentus in swarmer (a) and stalked (b) cells
Paper: Regulation of Bacterial Cell Cycle Progression by Redundant Phosphatases. Jérôme Coppine, et al. J Bacteriol. 2020 Sep;202(17):e00345-20. PMC7417838, F1
Possible Homo sapiens genes, matched automatically to the figure's text: WDTC1, PLEC

Caption: (a and b) CtrA regulation pathway in Caulobacter crescentus in swarmer (a) and stalked (b) cells. In swarmer cells (a), actively dephosphorylated by PleC and CckN, DivK is therefore not able to interact with DivL. Free DivL activates the phosphorelay, culminating in CtrA and CpdR phosphorylation. Active CtrA (CtrA∼P) regulates the expression of more than 200 genes and inhibits DNA replication initiation by binding the single chromosomal origin of replication (Cori). At the G1-S transition (b), CckN and PleC are cleared from the cells, while DivK and PleD are phosphorylated by their cognate histidine kinase DivJ. Phosphorylated DivK (DivK∼P) interacts with DivL and reduces its affinity for CckA, leading to an inhibition of its kinase activity on CtrA and CpdR. Phosphorylation of PleD promotes its diguanylate cyclase activity, resulting in an increased synthesis of c-di-GMP. High levels of c-di-GMP not only stimulate CckA phosphatase activity on both CpdR∼P and CtrA∼P but also drive, concomitantly with unphosphorylated CpdR, ClpXP-dependent degradation of CtrA. Together, these effects result in the rapid inactivation of CtrA, allowing DNA replication initiation to proceed.
